Tetrahydrofolate interconversion in Actinobacillus succinogenes (strain ATCC 55618 / DSM 22257 / CCUG 43843 / 130Z)

Class: One-carbon metabolism

Member: Bifunctional protein FolD, gene folD (Asuc_0763), UniProt A6VMD8, EC 1.5.1.5, 3.5.4.9
  (6R)-5,10-methylene-5,6,7,8-tetrahydrofolate + NADP(+) = (6R)-5,10-methenyltetrahydrofolate + NADPH [RHEA:22812]
  (6R)-5,10-methenyltetrahydrofolate + H2O = (6R)-10-formyltetrahydrofolate + H(+) [RHEA:23700]
  Function: Catalyzes the oxidation of 5,10-methylenetetrahydrofolate to 5,10-methenyltetrahydrofolate and then the hydrolysis of 5,10-methenyltetrahydrofolate to 10-formyltetrahydrofolate.
  Evidence for the pathway: by sequence model
Member: Serine hydroxymethyltransferase, gene glyA (Asuc_1360), UniProt A6VP23, EC 2.1.2.1
  (6R)-5,10-methylene-5,6,7,8-tetrahydrofolate + glycine + H2O = (6S)-5,6,7,8-tetrahydrofolate + L-serine [RHEA:15481]
  Cofactors: pyridoxal 5'-phosphate
  Location: Cytoplasm
  Function: Catalyzes the reversible interconversion of serine and glycine with tetrahydrofolate (THF) serving as the one-carbon carrier. This reaction serves as the major source of one-carbon groups required for the biosynthesis of purines, thymidylate, methionine, and other important biomolecules. Also exhibits THF-independent aldolase activity toward beta-hydroxyamino acids, producing glycine and aldehydes, via a retro-aldol mechanism.
  Evidence for the pathway: by sequence model
